A KEGG ortholog group

The ortholog described above: radial spoke head protein 4/6
KEGG ortholog K19756
Symbol: RSPH4_6

Genes in model organisms:
* Homo sapiens (human): RSPH4A, RSPH6A
* Drosophila melanogaster (fruit fly): Rsph4a
* Rattus norvegicus (rat): Rsph6a, Rsph4a
